SAT2
Organism: Homo sapiens

Complexes listed under this subunit:
1. SAT2 x2 [PDB; PDB:2q4v, PDB:2bei]